# PRDX3
Organism: Homo sapiens

Complexes listed under this subunit:
1. PRDX3 x9 [PDB; PDB:5ucx, PDB:5jcg]